MNXR134298: reaction in the MetaNetX namespace

Reaction: CMP-N-glycoloyl-beta-neuraminate = a glycoprotein
Not balanced or not checked.

The same reaction in each source database:
- ModelSEED rxn01433: Glycoprotein = CMP-NeuNGc
